Benzoxazinoid biosynthesis (pathway)

ModelSEED model template for archaea, version 6. Each reaction is followed by the functional roles that bring it into a model.

NADPH + O2 + H+ + indol => H2O + NADP + Indolin-2-one (rxn05113; gapfilling)
NADPH + O2 + H+ + Indolin-2-one => H2O + NADP + Dioxindole (rxn05130; gapfilling)
NADPH + O2 + H+ + Dioxindole => H2O + NADP + HBOA (rxn05131; gapfilling)
NADPH + O2 + H+ + HBOA => H2O + NADP + DIBOA (rxn05132; gapfilling)
UDP-glucose + DIBOA <=> UDP + DIBOA-glucoside (rxn05135; conditional)
O2 + 2-Oxoglutarate + DIBOA-glucoside => CO2 + Succinate + TRIBOA-glucoside (rxn14081; conditional)